Candidate Homo sapiens genes, from OCR of the figure and alias matching: DDAH1, RHOA

Caption: Summary of the role of DDAH/ADMA in vascular function and homeostasis. Increased ADMA levels are associated with cardiovascular disorders, which are related to dysfunctional endothelial cell responses and may be reversed by modulating DDAH activity. ADMA inhibits NO production, resulting in activation of RhoA and stress fibres though inhibition of PKG activity and reduction of RhoA phosphorylation at Ser188. This pathway results in reduced endothelial cell motility and angiogenesis, which is reversed by DDAH activation.
Paper: The DDAH/ADMA pathway is a critical regulator of NO signalling in vascular homeostasis. Lorna Fiedler. Cell Adh Migr. 2008 Jul-Sep;2(3):149-150. PMC2634093, F1
Pathway figure: Summary of the role of DDAH/ADMA in vascular function and homeostasis
